Pathway: peptidoglycan biosynthesis
Organism: Streptococcus pyogenes serotype M12 (strain MGAS2096)

Class: Cell wall biogenesis

Member: D-alanine--D-alanine ligase, gene ddl (MGAS2096_Spy1229), UniProt Q1JAX7, EC 6.3.2.4
  2 D-alanine + ATP = D-alanyl-D-alanine + ADP + phosphate + H(+) [RHEA:11224]
  Cofactors: Mg(2+), Mn(2+)
  Location: Cytoplasm
  Evidence for the pathway: by sequence model
Member: Phospho-N-acetylmuramoyl-pentapeptide-transferase, gene mraY (MGAS2096_Spy1388), UniProt Q1JAG8, EC 2.7.8.13
  UDP-N-acetyl-alpha-D-muramoyl-L-alanyl-gamma-D-glutamyl-L-lysyl-D-alanyl-D-alanine + di-trans,octa-cis-undecaprenyl phosphate = Mur2Ac(oyl-L-Ala-gamma-D-Glu-L-Lys-D-Ala-D-Ala)-di-trans,octa-cis-undecaprenyl diphosphate + UMP [RHEA:21920]
  Cofactors: Mg(2+)
  Location: Cell membrane; Multi-pass membrane protein
  Function: Catalyzes the initial step of the lipid cycle reactions in the biosynthesis of the cell wall peptidoglycan: transfers peptidoglycan precursor phospho-MurNAc-pentapeptide from UDP-MurNAc-pentapeptide onto the lipid carrier undecaprenyl phosphate, yielding undecaprenyl-pyrophosphoryl-MurNAc-pentapeptide, known as lipid I.
  Evidence for the pathway: by sequence model
Member: UDP-N-acetylenolpyruvoylglucosamine reductase, gene murB (MGAS2096_Spy0899), UniProt Q1JBV7, EC 1.3.1.98
  UDP-N-acetyl-alpha-D-muramate + NADP(+) = UDP-N-acetyl-3-O-(1-carboxyvinyl)-alpha-D-glucosamine + NADPH + H(+) [RHEA:12248]
  Cofactors: FAD
  Location: Cytoplasm
  Function: Cell wall formation.
  Evidence for the pathway: by sequence model
Member: UDP-N-acetylmuramate--L-alanine ligase, gene murC (MGAS2096_Spy0308), UniProt Q1JDE8, EC 6.3.2.8
  UDP-N-acetyl-alpha-D-muramate + L-alanine + ATP = UDP-N-acetyl-alpha-D-muramoyl-L-alanine + ADP + phosphate + H(+) [RHEA:23372]
  Location: Cytoplasm
  Evidence for the pathway: by sequence model
Member: UDP-N-acetylmuramoylalanine--D-glutamate ligase, gene murD (MGAS2096_Spy1272), UniProt Q1JAT4, EC 6.3.2.9
  UDP-N-acetyl-alpha-D-muramoyl-L-alanine + D-glutamate + ATP = UDP-N-acetyl-alpha-D-muramoyl-L-alanyl-D-glutamate + ADP + phosphate + H(+) [RHEA:16429]
  Location: Cytoplasm
  Evidence for the pathway: by sequence model
Member: UDP-N-acetylglucosamine--N-acetylmuramyl-(pentapeptide) pyrophosphoryl-undecaprenol N-acetylglucosamine transferase, gene murG (MGAS2096_Spy1271), UniProt Q1JAT5, EC 2.4.1.227
  Mur2Ac(oyl-L-Ala-gamma-D-Glu-L-Lys-D-Ala-D-Ala)-di-trans,octa-cis-undecaprenyl diphosphate + UDP-N-acetyl-alpha-D-glucosamine = beta-D-GlcNAc-(1->4)-Mur2Ac(oyl-L-Ala-gamma-D-Glu-L-Lys-D-Ala-D-Ala)-di-trans,octa-cis-undecaprenyl diphosphate + UDP + H(+) [RHEA:23192]
  Location: Cell membrane; Peripheral membrane protein; Cytoplasmic side
  Function: Cell wall formation. Catalyzes the transfer of a GlcNAc subunit on undecaprenyl-pyrophosphoryl-MurNAc-pentapeptide (lipid intermediate I) to form undecaprenyl-pyrophosphoryl-MurNAc-(pentapeptide)GlcNAc (lipid intermediate II).
  Evidence for the pathway: by sequence model
Member: Glutamate racemase, gene murI (MGAS2096_Spy0320), UniProt Q1JDD6, EC 5.1.1.3
  L-glutamate = D-glutamate [RHEA:12813]
  Evidence for the pathway: by sequence model
